TetR/AcrR family transcriptional regulator, acrEF/envCD operon repressor
KEGG ortholog K18140
Symbol: envR, acrS

Modules:
Multidrug resistance, efflux pump AcrEF-TolC (M00696)

Functional classification:
KEGG Orthology (KO) > Brite Hierarchies > Protein families: genetic information processing > Transcription factors
KEGG Orthology (KO) > Brite Hierarchies > Protein families: signaling and cellular processes > Antimicrobial resistance genes
Transcription factors > Prokaryotic type > Helix-turn-helix > TetR/AcrR family
Antimicrobial resistance genes > Gene sets > Multipdrug resistance modules > Multidrug resistance, efflux pump AcrEF-TolC

Genes in model organisms:
Escherichia coli K-12 MG1655: envR

Cross-references:
COG: COG1309

References:
Hirakawa H et al. AcrS/EnvR represses expression of the acrAB multidrug efflux genes in Escherichia coli. J Bacteriol 190:6276-9 (2008) doi:10.1128/JB.00190-08
